Possible Homo sapiens genes, matched automatically to the figure's text: SDHA, NIFK, MT-CO2, AADAT, SDHD, COX11, DLD, SOX2, BID, SDHB, SDHC, PDC, DERA, BED, HP, MT-CO3, ACE

Caption: Co-occurrence networks of diagnostic KOs involved in major energy and carbon fixation metabolic pathways in Llamara microbial mats from pond LLA9. Networks were built including (a) and excluding (b) cytochrome oxidase genes (O2/NO respiration). Upper Mat Layers (UML) networks derive from metagenomes LLA9-A1, B1 and C1. ‘Middle’ Mat Layers (MML) networks derive from metagenomes LLA9-C2.I, C2.II, D1.I and D1.II. Bottom Mat Layers (BML) networks derive from metagenomes C3.I, C3.II, D2.I and D2.II. Each node represents a KO; node size is proportional to abundance. Node color alludes to the type of metabolic pathway (color code indicated). Edges depict KO co-occurrence in mat layers; reddish edges mean a negative correlation (R < -0.7) and blue edges depict positive correlations (R > 0.7). The distance between nodes is proportional to R values; edges shown in dotted lines have been shortened for visualization purposes (real size networks are shown in ). Network properties are detailed in Supplementary Table 8.
Paper: Functional shifts in microbial mats recapitulate early Earth metabolic transitions. Ana Gutiérrez-Preciado, et al. Nat Ecol Evol. 2018 Nov;2(11):1700-1708. PMC6217971, F3
Pathway figure: Co-occurrence networks of diagnostic KOs involved in major energy and carbon fixation metabolic pathways in Llamara microbial mats from pond LLA9
